Dihydropyridines
Homo sapiens, Comparative Toxicogenomics Database, MeSH D004095

Effects on cell and tissue processes:
- Dihydropyridines results in increased regulation of heart rate, in Heart (PMID 9605596)
